Reaction: (-)-vetispiradiene,[reduced NADPH---hemoprotein reductase]:oxygen 2alpha-oxidoreductase
KEGG reaction R09576

Equation
Vetispiradiene + [Reduced NADPH---hemoprotein reductase] + Oxygen <=> Solavetivol + [Oxidized NADPH---hemoprotein reductase] + H2O

Compounds
- H2O (C00001, H2O)
- Oxygen (C00007, O2)
- [Reduced NADPH---hemoprotein reductase] (C03024)
- [Oxidized NADPH---hemoprotein reductase] (C03161)
- Vetispiradiene (C12142, C15H24)
- Solavetivol (C19711, C15H24O)

Substrate-product pairs
- Vetispiradiene / Solavetivol (RC01963)

Pathways
- Sesquiterpenoid and triterpenoid biosynthesis (map00909)
- Biosynthesis of secondary metabolites (map01110)

Enzymes
- premnaspirodiene oxygenase (EC 1.14.14.151)
- Transferred to 1.14.14.151 (EC 1.14.13.121)

Orthologs
- premnaspirodiene oxygenase (CYP71D55, K15472)

Comment
- the first step of two-step reaction (see R10073, R09576+R09577)

Cross-references
- RHEA: 28626
